Regulon: HrcA regulon
Species: Staphylococcus epidermidis ATCC 12228
Database: RegPrecise 3
Biological process: Heat shock response
Effector: Heat shock
Regulator family: HrcA
Regulator locus tag: SE1269
Regulog: HrcA - Staphylococcaceae
Regulator type: Transcription factor
Regulation mode: repressor
Size: 6 genes in 2 operons
Method: comparative genomics reconstruction; positions are relative to the first gene's start codon

Regulated operons:
Operon hrcA-grpE-dnaK-dnaJ
  Site: TTAGCACTTGAGATAAAAGAGTGCTAA at -38 (score 7.2)
  hrcA (SE1269): heat-inducible transcription repressor HrcA
  grpE (SE1268): heat shock molecular chaperone protein GrpE
  dnaK (SE1267): chaperone protein DnaK
  dnaJ (SE1266): chaperone protein dnaJ
Operon groES-groEL
  Site: TTAGCACTCTATATATCAAAGTGCTAA at -54 (score 7.1)
  groES (SE1630): chaperonin GroES protein
  groEL (SE1629): chaperonin GroEL protein
